KCTD5 (potassium channel tetramerisation domain containing 5)
Signalling relations curated in SPIKE. Organism: Homo sapiens.

- Interacts with: KLHL8 (IP) [PMID 16713569]; TRIP6 (Y2H) [PMID 17145710, 17353931]; ELF3 (Y2H) [PMID 17145710]; UBE2I (IP) [PMID 16713569]; GORASP2 (IP) [PMID 16713569]; ILK (Y2H) [PMID 17145710]; CUL2 (Y2H) [PMID 17145710, 17353931]; CFL1 (IP) [PMID 16713569]